MNXR136143: 4 amino 5 hydroxymethyl 2 methylpyrimidine synthetase

Reaction: 2 4-amino-5-hydroxymethyl-2-methylpyrimidine (MNXM1104899) + 2 H(+) (MNXM1) + 2 glycolaldehyde (MNXM734590) + O2 (MNXM735438) + 2 phosphate (MNXM9) = 2 5-amino-1-(5-phospho-beta-D-ribosyl)imidazole (MNXM1105983) + 2 H2O (WATER)
Mass and charge balanced.
Compounds:
- 4-amino-5-hydroxymethyl-2-methylpyrimidine (MNXM1104899; chebi:16892), C6H9N3O, charge 0, SMILES CC1=NC(N)=C(CO)C=N1
- H(+) (MNXM1; mnx:PROTON), H, charge 1, SMILES [H+]
- glycolaldehyde (MNXM734590; chebi:17071), C2H4O2, charge 0, SMILES O=CCO
- O2 (MNXM735438; chebi:15379), O2, charge 0, SMILES O=O
- phosphate (MNXM9; chebi:43474), HO4P, charge -2, SMILES [H]OP(=O)([O-])[O-]
- 5-amino-1-(5-phospho-beta-D-ribosyl)imidazole (MNXM1105983; chebi:137981), C8H13N3O7P, charge -1, SMILES NC1=C[NH+]=CN1[C@@H]1O[C@H](COP(=O)([O-])[O-])[C@@H](O)[C@H]1O
- H2O (WATER; mnx:WATER), H2O, charge 0, SMILES [H]O[H]

The same reaction in each source database:
- BiGG AHMMPS_1 (4 amino 5 hydroxymethyl 2 methylpyrimidine synthetase): 4-Amino-5-hydroxymethyl-2-methylpyrimidine + Glycolaldehyde + 0.5 O2 O2 + Phosphate = 5-amino-1-(5-phospho-D-ribosyl)imidazole + H2O H2O
- ModelSEED rxn09997 (4-amino-5-hydroxymethyl-2-methylpyrimidine synthetase; AHMMPS): H2O + AIR = 0.5 O2 + Phosphate + Glycolaldehyde + Toxopyrimidine
